Relations of Homo sapiens TNFRSF4 in Comparative Toxicogenomics Database, through Pathway Commons
Pathway Commons computed the links between genes from records about chemicals. Many just mean that two genes share a chemical or a treatment in the cited papers.

TNFRSF4 has its expression controlled by IFNG.
TNFRSF4 is affected by 17beta-estradiol [PMID 17404688, 18692832]; 4,4'-sulfonyldiphenol [PMID 31601247]; Arsenic Trioxide [PMID 17530438]; N(alpha)-methyl-L-tryptophan [PMID 31054353]; all-trans-retinoic acid [PMID 33167477]; aristolochic acid A [PMID 33212167]; benzo[a]pyrene [PMID 27901495]; dioxygen [PMID 26516004]; disodium selenite [PMID 18175754]; fragrance [PMID 24768652]; fulvestrant [PMID 31601247]; mevalonic acid [PMID 19589242]; nickel atom [PMID 24768652]; paracetamol [PMID 22230336]; pimecrolimus [PMID 12296857]; progesterone [PMID 17404688, 18692832]; simvastatin [PMID 19589242]; valproic acid [PMID 29154799].